Mito-nuclear crosstalk pathways: Mito-nuclear communication is bidirectional
Small but mighty: mitochondrial DNA at the centre of retrograde signalling. Eve Harding, et al. Cell Commun Signal. 2026;24(NA). PMC13173781, F1

Mito-nuclear crosstalk pathways: Mito-nuclear communication is bidirectional. (1) Mitochondrial triggers, including mtDNA damage and genetic mutations, alter mitochondrial function and lead to the (2) release of signalling molecules such as ATP, ROS, Ca²⁺, acetyl-CoA, mtDNA fragments, MDPs, and non-coding RNAs. These signals engage retrograde signalling, transmitting mitochondrial status to the nucleus. In response, (3) the nucleus adjusts gene expression, resulting in (4) anterograde signalling that regulates mitochondrial biogenesis, antioxidant defence, the mitochondrial unfolded protein response, immune modulation, and metabolic flexibility. Together, these processes form a dynamic feedback loop that maintains mitochondrial function and, in turn, cellular homeostasis
